# DBH
Type: protein
Organism: Homo sapiens
Identifier: P09172
Protein name: Dopamine beta-hydroxylase

Targets:
DBH up-regulates the quantity of noradrenaline (small molecule) by chemical modification. PMID 7961964
DBH down-regulates the quantity of dopamine (small molecule) by chemical modification. PMID 7961964